coproporphyrinogen III dehydrogenase (Oxygen-independent coproporphyrinogen-III oxidase, hemN, UniProt P32131)

Organism: Escherichia coli K-12
Cofactors: 4Fe-4S
EC: 1.3.99.22

Reactions catalysed:
S-Adenosylmethionine + Coproporphyrinogen III => 5'-Deoxyadenosine + L-Methionine + Carbon dioxide + Protoporphyrinogen IX

Function:
Involved in coproporphyrinogen oxidase activity. Anaerobic transformation of coproporphyrinogen-III into protoporphyrinogen-IX.